ModelSEED biochemistry: transport reactions without an EC number (part 26 of 32)

5116 reactions.

H2 [inside] <=> H2 [outside]
  hydrogen transport, mitochondria, rxn34505; dG'0 0.0 +/- 0.0 kcal/mol (Group contribution); BiGG H2td, H2tex, H2tpp; also called EX_h2_e; hydrogen transport; hydrogen transport diffusion; hydrogen transport via diffusion; obsolete duplicate of rxn08691, rxn08692, rxn10542, rxn34227
Homocysteine [inside] <=> Homocysteine [outside]
  homocysteine transport, mitochondria, rxn34506; also called homocysteine transport; homocysteine transport, chloropalst; obsolete duplicate of rxn33393, rxn34383
H+ [inside] + L-Isoleucine [inside] <=> H+ [outside] + L-Isoleucine [outside]
  Vacuolar amino acid transporter (ile-L), mitochondrial, rxn34507; dG'0 0.0 +/- 1.3 kcal/mol (Group contribution); BiGG AGP1_6, BAP2_2, BAP3_2, GAP1_10, ILEt2, ILEt2r; also called Branched chain amino acid:H+ symporter (Isoleucine); L-isoleucine reversible transport via proton symport; L-isoleucine transport in via proton symport; L-isoleucine transport out via proton symport; obsolete duplicate of rxn05244, rxn08746, rxn13322, rxn34385
H+ [inside] + L-Leucine [inside] <=> H+ [outside] + L-Leucine [outside]
  Vacuolar amino acid transporter (leu-L), mitochondrial, rxn34508; dG'0 0.0 +/- 1.3 kcal/mol (Group contribution); BiGG AGP1_7, BAP2_3, BAP3_3, GAP1_11, GNP1_4, LEUt2; also called Branched chain amino acid:H+ symporter (Leucine); L-leucine reversible transport via proton symport; L-leucine transport in/out via proton symport; L-leucine transport out via proton symport; obsolete duplicate of rxn05243, rxn08785, rxn13340, rxn34387
L-Malate [inside] + Isocitrate [outside] <=> L-Malate [outside] + Isocitrate [inside]
  Dicarboxylate/tricarboxylate carrier (mal:icit), mitochondrial, rxn34509; also called Dicarboxylate/tricarboxylate carrier (mal:icit)
H+ [inside] + 5-10-Methenyltetrahydrofolate [inside] <=> H+ [outside] + 5-10-Methenyltetrahydrofolate [outside]
  5,10-Methenyltetrahydrofolate uptake carrier, mitochondria, rxn34510; also called 5,10-Methenyltetrahydrofolate uptake carrier; obsolete duplicate of rxn34390
L-Methionine [inside] <=> L-Methionine [outside]
  methionine transport, mitochondria, rxn34511; BiGG METtex; also called EX_met_L_e; L-methionine transport via diffusion; methionine transport; obsolete duplicate of rxn08920, rxn10976
H+ [inside] + 5-10-Methylenetetrahydrofolate [inside] <=> H+ [outside] + 5-10-Methylenetetrahydrofolate [outside]
  5,10-Methylenetetrahydrofolate uptake carrier, mitochondria, rxn34512; also called 5,10-Methylenetetrahydrofolate uptake carrier
H+ [outside] + Na+ [inside] <=> H+ [inside] + Na+ [outside]
  Na+/H+ antiporter, mitochondrial, rxn34514; MetaCyc TRANS-RXN-101; BiGG NAt3, NAt3_1, NAt3pp, NAt7, NHA1; Rhea 29419, 29420, 29421, 29422; also called Na+/H(+) antiporter; Na+/H+ antiporter; Proton sodium antiport; Sodium/proton antiport; obsolete duplicate of rxn05209, rxn08984, rxn34392
Na+ [inside] <=> Na+ [outside]
  Voltage-sensitive Na+ channel, mitochondrial, rxn34515; MetaCyc TRANS-RXN-189; BiGG NAtex; Rhea 34963, 34964, 34965, 34966; also called EX_na1_e; TRANS-RXN-189.ce; Voltage-sensitive Na+ channel; sodium transport via diffusion; obsolete duplicate of rxn08985, rxn10899, rxn34393
NH3 [inside] + H+ [inside] <=> NH3 [outside] + H+ [outside]
  ammonia transport, mitochondria, rxn34516; dG'0 0.0 +/- 0.0 kcal/mol (Group contribution); also called TRANS-RXNBWI-115509.ce; TRANS-RXNBWI-115509.cn; ammonia transport; obsolete duplicate of rxn11158, rxn29254, rxn34394, rxn38753
2-Oxoglutarate [outside] + Oxaloacetate [inside] <=> 2-Oxoglutarate [inside] + Oxaloacetate [outside]
  Dicarboxylate/tricarboxylate carrier (oaa:akg), mitochondrial, rxn34517; also called Dicarboxylate/tricarboxylate carrier (oaa:akg)
Oxaloacetate [inside] + Citrate [outside] <=> Oxaloacetate [outside] + Citrate [inside]
  Dicarboxylate/tricarboxylate carrier (oaa:cit), mitochondrial, rxn34518; also called Dicarboxylate/tricarboxylate carrier (oaa:cit)
Oxaloacetate [inside] + Isocitrate [outside] <=> Oxaloacetate [outside] + Isocitrate [inside]
  Dicarboxylate/tricarboxylate carrier (oaa:icit), mitochondrial, rxn34519; also called Dicarboxylate/tricarboxylate carrier (oaa:icit)
L-Arginine [outside] + Ornithine [inside] <=> L-Arginine [inside] + Ornithine [outside]
  mitochondrial basic amino acid transporter, orn for arg-L, rxn34520; also called basic amino acid transporter, orn for arg-L
Heme [inside] <=> Heme [outside]
  protoheme transport (mitochondria), rxn34521; BiGG PHEMEtiex; also called EX_pheme_e; protoheme transport; protoheme transport irreversible out via diffusion; obsolete duplicate of rxn09116, rxn10919, rxn34396
Phosphate [inside] + Na+ [inside] <=> Phosphate [outside] + Na+ [outside]
  Pi:Na+ symporter, mitochondrial, rxn34522; MetaCyc TRANS-RXN66-1159; also called Pi:Na+ symporter; phosphate Na+ symporter; sodium coupled phosphate plasma membrane transport; obsolete duplicate of rxn05210, rxn34397
PAN [inside] <=> PAN [outside]
  pantothentate transport, mitochondria, rxn34523; BiGG PNTOtex; Rhea 34975, 34976, 34977, 34978; also called Pantothenate transport via diffusion; pantothenate transporter; pantothentate transport; obsolete duplicate of rxn09166, rxn38800
Propionate [inside] <=> Propionate [outside]
  propanoate transport, mitochondria, rxn34524; dG'0 0.0 +/- 0.5 kcal/mol (Group contribution); MetaCyc TRANS-RXN0-505; BiGG PPAtex, PPAtr; also called Propionate transport, diffusion; TRANS-RXN0-505.cp; propanoate transport; propionate transport via diffusion; obsolete duplicate of rxn09172, rxn10836, rxn29233, rxn33397
Propionyl-CoA [inside] <=> Propionyl-CoA [outside]
  propanoyl-CoA transport, mitochondria, rxn34525; also called propanoyl-CoA transport; obsolete duplicate of rxn32564, rxn32568, rxn34399
L-Proline [inside] + Na+ [inside] <=> L-Proline [outside] + Na+ [outside]
  Proline/Na+ symporter, mitochondrial, rxn34526; MetaCyc TRANS-RXN-118; BiGG PROt4, PROt4pp, PROt4r; Rhea 28967, 28968, 28969, 28970; also called L-proline:Na+ symport; Na+/Proline-L symporter; Na+:proline symport; Proline/Na+ symporter; obsolete duplicate of rxn05221, rxn09192
H+ [inside] + L-Proline [inside] <=> H+ [outside] + L-Proline [outside]
  Proline/H+ symporter, mitochondrial, rxn34527; MetaCyc TRANS-RXN-29; BiGG GAP1_14, PROt2, PROt2pp, PROt2r, PROt2rpp, PUT4_3; Rhea 28963, 28964, 28965, 28966; also called L-proline reversible transport via proton symport; L-proline transport in via proton symport; L-proline:proton symport; L-prolinereversibletransportviaprotonsymport; obsolete duplicate of rxn05638, rxn09191
H+ [inside] + Putrescine [inside] <=> H+ [outside] + Putrescine [outside]
  putrecine:proton symporter (irreversible), mitochondria, rxn34528; MetaCyc TRANS-RXN-69; BiGG PTRCt2, PTRCt2pp, PTRCt2r, U171; Rhea 28891, 28892, 28893, 28894; also called Putrescine transport in via proton symport; TRANS-RXN-69.cp; Transport of putrescine; putrecine:proton symporter (irreversible); obsolete duplicate of rxn05687, rxn09215
Selenite [inside] <=> Selenite [outside]
  Selenite transport via diffusion, mitochondria, rxn34529; Rhea 34891, 34892, 34893, 34894; also called Selenite transport via diffusion; obsolete duplicate of rxn32983, rxn34446
L-Serine [inside] + Na+ [inside] <=> L-Serine [outside] + Na+ [outside]
  Neutral amino acid transporter (ser-L), mitochondrial, rxn34530; MetaCyc RXN0-4083; BiGG SERt4, SERt4pp; Rhea 29575, 29576, 29577, 29578; also called L-serine via sodium symport; L-serine:Na+ symport; Neutral amino acid transporter (ser-L); RXN0-4083.cp; obsolete duplicate of rxn09247, rxn10185, rxn34404
Sulfate [inside] + Na+ [inside] <=> Sulfate [outside] + Na+ [outside]
  Sulfate:Na+ symporter, mitochondrial, rxn34531; also called Sulfate:Na+ symporter; obsolete duplicate of rxn34447
H+ [inside] + Spermidine [inside] <=> H+ [outside] + Spermidine [outside]
  spermidine:proton symporter (irreversible), mitochondria, rxn34532; BiGG SPMDt2, U172; also called Transport of spermidine; spermidine transport in via proton symport; spermidine:proton symporter (irreversible); obsolete duplicate of rxn09660
H+ [outside] + Spermidine [inside] <=> H+ [inside] + Spermidine [outside]
  spermidine:proton antiporter (reversible), mitochondria, rxn34533; MetaCyc TRANS-RXN0-266; BiGG SPMDt3, SPMDt3i; Rhea 28735, 28736, 28737, 28738; also called TRANS-RXN0-266.cp; spermidine transport in via proton antiport; spermidine transport out via proton antiport; spermidine:proton antiport; obsolete duplicate of rxn05652, rxn29135
H+ [inside] + Tetrahydrofolate [inside] <=> H+ [outside] + Tetrahydrofolate [outside]
  Tetrahydrofolate uptake carrier, mitochondria, rxn34534; also called Tetrahydrofolate uptake carrier
L-Threonine [inside] + Na+ [inside] <=> L-Threonine [outside] + Na+ [outside]
  Neutral amino acid transporter (thr-L), mitochondrial, rxn34535; MetaCyc RXN-22449; BiGG THRt4, THRt4pp; Rhea 69999, 70000, 70001, 70002; also called L-threonine via sodium symport; L-threonine:Na+ symport; Neutral amino acid transporter (thr-L); obsolete duplicate of rxn09306, rxn10186, rxn34409
H2O [inside] + ATP [inside] + H2S2O3 [inside] => ADP [inside] + Phosphate [inside] + H+ [inside] + H2S2O3 [outside]
  Thiosulfate porter, mitochondria, rxn34536; dG'0 -6.3 +/- 0.1 kcal/mol (eQuilibrator); also called Thiosulfate porter; obsolete duplicate of rxn34412
UDP [inside] <=> UDP [outside]
  udp intracellular transport, mitochondria, rxn34537; also called TRANS-RXNBWI-115437.ce; UDP transport via diffusion; udp intracellular transport; obsolete duplicate of rxn29340, rxn32230, rxn32236, rxn34416, rxn34547
H+ [inside] + Urate [inside] <=> H+ [outside] + Urate [outside]
  Urate permease, mitochondrial, rxn34538; MetaCyc TRANS-RXN-207, TRANS-RXN0-530; BiGG PRIt2ex, PRIt2pp; also called TRANS-RXN-207.ce; Urate permease; Uric acid permease; urate:proton symport; obsolete duplicate of rxn05636, rxn30299, rxn30300
Urea [inside] + Na+ [inside] <=> Urea [outside] + Na+ [outside]
  Urea active transporter, mitochondrial, rxn34539; also called Urea active transporter; obsolete duplicate of rxn34450
2-Dehydropantoate [inside] <=> 2-Dehydropantoate [outside]
  2-Dehydropantoate transport, nucleus, rxn34540; BiGG 2DHPtm; also called 2-Dehydropantoate transport; obsolete duplicate of rxn09806
APS [inside] <=> APS [outside]
  adenosine 5'-phosphosulfate transport, nucleus, rxn34541; also called adenosine 5'-phosphosulfate transport
GMP [inside] <=> GMP [outside]
  GMP transport, nucleus, rxn34542; MetaCyc TRANS-RXN0-565; BiGG GMPtex; also called GMP transport; GMP transport via diffusion; export of GMP; obsolete duplicate of rxn08664, rxn29336, rxn34503
O2 [inside] <=> O2 [outside]
  O2 transport (diffusion), nucleus, rxn34543; dG'0 0.0 +/- 0.0 kcal/mol (Group contribution); MetaCyc TRANS-RXN0-474; BiGG O2t, O2t5i, O2ter, O2tex, O2tm, O2tpp; also called EX_o2_e; O2 transport; O2 transport (diffusion); O2 transport in via diffusion; obsolete duplicate of rxn05468, rxn09031, rxn09032, rxn09641, rxn09734, rxn31180, rxn31196, rxn32715, rxn32722, rxn34182
Phosphate [inside] <=> Phosphate [outside]
  phosphate transport, nuclear, rxn34544; MetaCyc TRANS-RXN-209, TRANS-RXN0-470; BiGG PIt, PItex, YER053C; Rhea 32823, 32824, 32825, 32826; also called EX_pi_e; Inorganic phosphate exchange, diffusion; JM_Cre_594; R_TCP10; obsolete duplicate of rxn09121, rxn10838, rxn13178, rxn29213, rxn31170, rxn33113, rxn33118, rxn33124, rxn33125
Sulfate [inside] <=> Sulfate [outside]
  sulfate transport, nucleus, rxn34545; BiGG SO4tex, SO4ti, SUL1, SUL2, YGR125W; Rhea 34983, 34984, 34985, 34986; also called EX_so4_e; R_TCP13; R_TCV1; Sulfate permease 1; obsolete duplicate of rxn05238, rxn09261, rxn31171, rxn31183, rxn32972, rxn32975
H2O [inside] + ATP [inside] + UDP-glucose [inside] => ADP [inside] + Phosphate [inside] + UDP-glucose [outside] + H+ [inside]
  UDP-glucose ABC transporter, nuclear, rxn34546; dG'0 -6.3 +/- 0.1 kcal/mol (eQuilibrator); also called UDP-glucose ABC transporter
UDP [inside] <=> UDP [outside]
  udp intracellular transport, nucleus, rxn34547; also called TRANS-RXNBWI-115437.ce; UDP transport via diffusion; udp intracellular transport; obsolete duplicate of rxn29340, rxn32230, rxn32236, rxn34416, rxn34537
O2 [inside] + 4 H+ [inside] + 4 Cytochrome c2+ [inside] <=> 2 H2O [inside] + 4 H+ [outside] + 4 Cytochrome c3+ [inside]
  cytochrome c oxidase Complex IV, rxn35347
2 H+ [outside] + 2 Cytochrome c3+ [outside] + Ubiquinol-8 [outside] <=> 2 H+ [inside] + 2 Cytochrome c2+ [outside] + Ubiquinone-8 [outside]
  ubiquinol-cytochrome c oxidoreductase Complex III, rxn35348
Geranyldiphosphate [outside] <=> Geranyldiphosphate [inside]
  geranyl pyrophosphate transport, rxn35575
Phosphoenolpyruvate [inside] + beta-D-Fructose [outside] => Pyruvate [inside] + D-fructose-1-phosphate [inside]
  TRANS-RXN-158.cp.ecoexp.BETA-D-FRUCTOSE, rxn37577; dG'0 -10.2 +/- 0.5 kcal/mol (eQuilibrator)
Phosphoenolpyruvate [inside] + beta-D-Fructose [outside] => Pyruvate [inside] + beta-D-Fructose 6-phosphate [inside]
  TRANS-RXN-158A.cp.ecoexp.BETA-D-FRUCTOSE, rxn37578; dG'0 -9.4 +/- 1.5 kcal/mol (dGPredictor)
Cu2+ [inside] <=> Cu2+ [outside]
  RXN0-14.cd, rxn38516; MetaCyc RXN0-14; BiGG CU2tex, CU2tpp; Rhea 28703, 28704, 28705, 28706; also called RXN0-14.ce; RXN0-14.cp; copper (Cu+2) transport via diffusion; copper transport in via permease (no H+); obsolete duplicate of rxn05212, rxn08273, rxn08274
beta-D-Mannose [outside] <=> beta-D-Mannose [inside]
  RXN0-1683.ce.maizeexp.CPD-12601_CPD-12601, rxn38517
Hyaluronate [outside] <=> Hyaluronate [inside]
  RXN0-1683.ce.maizeexp.HYALURONATE_HYALURONATE, rxn38518
beta-L-galactose [outside] <=> beta-L-galactose [inside]
  RXN0-1683.ce.maizeexp.L-GALACTOSE_L-GALACTOSE, rxn38519
Riboflavin [inside] <=> Riboflavin [outside]
  Riboflavin transport, rxn38697; MetaCyc TRANS-RXN2G6Z-79; BiGG RIBFLVtm, U138; Rhea 35015, 35016, 35017, 35018; also called Riboflavin permease; Riboflavin reversible transport; TRANS-RXNBWI-2.cd; Transport of riboflavin; obsolete duplicate of rxn05224, rxn09715, rxn33018, rxn34403
H2O [inside] + ATP [inside] + Cu2+ [inside] => ADP [inside] + Phosphate [inside] + Cu2+ [outside] + H+ [outside]
  TRANS-RXN-178.ce, rxn38723; dG'0 -6.3 +/- 0.1 kcal/mol (eQuilibrator)
TPP [outside] <=> TPP [inside]
  thiamin diphosphate transport (Plasma membrane), rxn38725; BiGG THMPPt2m, TPC1; also called thiamin diphosphate transport; thiamine diphosphate transport; thiamine pyrophosphate carrier 1; obsolete duplicate of rxn13096, rxn32561, rxn32566, rxn38805
4-Amino-2-methyl-5-diphosphomethylpyrimidine [outside] <=> 4-Amino-2-methyl-5-diphosphomethylpyrimidine [inside]
  2-methyl-4-amino-5-hydroxymethylpyrimidine transport (Plasma membrane), rxn38726; also called 2-methyl-4-amino-5-hydroxymethylpyrimidine transport
Anions [inside] <=> Anions [outside]
  TRANS-RXNBWI-115401.cm, rxn38727; also called TRANS-RXNBWI-115401.ce; obsolete duplicate of rxn29731
Cl- [inside] <=> Cl- [outside]
  TRANS-RXNBWI-115401.cm.maizeexp.CL-_CL-, rxn38728; BiGG CLtex, Clt; Rhea 29823, 29824, 29825, 29826; also called TRANS-RXN-139.ce; TRANS-RXN-139.cp; chloride (Cl-1) transport via diffusion; chlorideion transport out via diffusion; obsolete duplicate of rxn08234, rxn10473, rxn29055
H2S [inside] <=> H2S [outside]
  TRANS-RXNBWI-115401.cm.maizeexp.CPD-7046_CPD-7046, rxn38729; dG'0 0.0 +/- 0.0 kcal/mol (Group contribution); MetaCyc TRANS-RXN-310; BiGG H2St, H2St1, H2St1pp, H2Stex; also called JM_Cre_673; h2s transport; h2s transport (diffusion); h2s transport via diffusion; obsolete duplicate of rxn08689, rxn08690, rxn10541, rxn29732, rxn32852, rxn34076
H2S2O3 [inside] <=> H2S2O3 [outside]
  TRANS-RXNBWI-115401.cm.maizeexp.S2O3_S2O3, rxn38730; MetaCyc TRANS-RXN-496; BiGG TSULtex; Rhea 32807, 32808, 32809, 32810; also called thiosulfate transport via diffusion; obsolete duplicate of rxn09330, rxn29734, rxn32632
Isochorismate [inside] <=> Isochorismate [outside]
  TRANS-RXNBWI-115429.cm, rxn38731; also called TRANS-RXNBWI-115429.ce; obsolete duplicate of rxn29879, rxn31844
Cys-Gly [outside] <=> Cys-Gly [inside]
  TRANS-RXNBWI-115486.ce.maizeexp.CYS-GLY_CYS-GLY, rxn38732; BiGG CGLYtex; also called L-Cysteinylglycine transport via diffusion; obsolete duplicate of rxn08211, rxn32915
Sugar [inside] <=> Sugar [outside]
  TRANS-RXNBWI-115506.cd, rxn38733; MetaCyc RXN0-7209; also called TRANS-RXNBWI-115506.ce; obsolete duplicate of rxn29882
alpha-D-Galactose [inside] <=> alpha-D-Galactose [outside]
  TRANS-RXNBWI-115506.cd.maizeexp.ALPHA-D-GALACTOSE_ALPHA-D-GALACTOSE, rxn38734; obsolete duplicate of rxn28569
beta-D-Fructose [inside] <=> beta-D-Fructose [outside]
  TRANS-RXNBWI-115506.cd.maizeexp.BETA-D-FRUCTOSE_BETA-D-FRUCTOSE, rxn38735; obsolete duplicate of rxn28572
N-Acetyl-beta-D-galactosamine [inside] <=> N-Acetyl-beta-D-galactosamine [outside]
  TRANS-RXNBWI-115506.cd.maizeexp.CPD-12557_CPD-12557, rxn38736; obsolete duplicate of rxn28575
beta-D-Mannose [inside] <=> beta-D-Mannose [outside]
  TRANS-RXNBWI-115506.cd.maizeexp.CPD-12601_CPD-12601, rxn38737; obsolete duplicate of rxn38517
(+)-Xylose [inside] <=> (+)-Xylose [outside]
  TRANS-RXNBWI-115506.cd.maizeexp.CPD-13038_CPD-13038, rxn38738; obsolete duplicate of rxn28577
L-Iditol [inside] <=> L-Iditol [outside]
  TRANS-RXNBWI-115506.cd.maizeexp.CPD-369_CPD-369, rxn38739; obsolete duplicate of rxn28580
L-Sorbose [inside] <=> L-Sorbose [outside]
  TRANS-RXNBWI-115506.cd.maizeexp.CPD-9569_CPD-9569, rxn38740; BiGG SRB_Lt, U157; also called L-sorbose reversible transport; Transport of sorbose; obsolete duplicate of rxn05653, rxn28581
D-Lyxulose [inside] <=> D-Lyxulose [outside]
  TRANS-RXNBWI-115506.cd.maizeexp.D-XYLULOSE_D-XYLULOSE, rxn38741; obsolete duplicate of rxn28582
beta D-Galactose [inside] <=> beta D-Galactose [outside]
  TRANS-RXNBWI-115506.cd.maizeexp.GALACTOSE_GALACTOSE, rxn38742; BiGG GALBDtex; also called beta D-galactose transport via diffusion; obsolete duplicate of rxn08574, rxn28583
beta-D-Glucose [inside] <=> beta-D-Glucose [outside]
  TRANS-RXNBWI-115506.cd.maizeexp.GLC_GLC, rxn38743; obsolete duplicate of rxn28584
D-Glyceraldehyde [inside] <=> D-Glyceraldehyde [outside]
  TRANS-RXNBWI-115506.cd.maizeexp.GLYCERALD_GLYCERALD, rxn38744; dG'0 0.0 +/- 1.0 kcal/mol (Group contribution); BiGG GLYALDt, GLYALDtex, GLYALDtpp; also called Glyceraldehyde facilitated diffusion; Glyceraldehyde transport via diffusion; obsolete duplicate of rxn08635, rxn08636, rxn10164
Glycerol [inside] <=> Glycerol [outside]
  TRANS-RXNBWI-115506.cd.maizeexp.GLYCEROL_GLYCEROL, rxn38745; dG'0 0.0 +/- 1.3 kcal/mol (Group contribution); MetaCyc TRANS-RXN-131; BiGG FPS1, GLYCt, GLYCt5, GLYCtex, GLYCtpp; Rhea 29675, 29676, 29677, 29678; also called RXN0-1683; TRANS-RXNBWI-115506; glycerol transport; glycerol transport in/out via diffusion reversible; obsolete duplicate of rxn05581, rxn08654, rxn08658, rxn32260
Glycolaldehyde [inside] <=> Glycolaldehyde [outside]
  TRANS-RXNBWI-115506.cd.maizeexp.GLYCOLALDEHYDE_GLYCOLALDEHYDE, rxn38746; dG'0 0.0 +/- 0.6 kcal/mol (Group contribution); BiGG GCALDt, GCALDtm, U215; also called Glycoaldehydye reversible transport; glycoaldehyde transport; obsolete duplicate of rxn09680, rxn09752
L-Lyxitol [inside] <=> L-Lyxitol [outside]
  TRANS-RXNBWI-115506.cd.maizeexp.L-ARABITOL_L-ARABITOL, rxn38747; BiGG ABTt; also called L-arabinitol transport via passive diffusion; obsolete duplicate of rxn05483
beta-L-galactose [inside] <=> beta-L-galactose [outside]
  TRANS-RXNBWI-115506.cd.maizeexp.L-GALACTOSE_L-GALACTOSE, rxn38748; obsolete duplicate of rxn38519
D-Mannitol [inside] <=> D-Mannitol [outside]
  TRANS-RXNBWI-115506.cd.maizeexp.MANNITOL_MANNITOL, rxn38749; BiGG MNLtex; also called mannitol transport via diffusion; obsolete duplicate of rxn08950, rxn28589
N-Acetyl-beta-D-glucosamine [inside] <=> N-Acetyl-beta-D-glucosamine [outside]
  TRANS-RXNBWI-115506.cd.maizeexp.N-ACETYL-D-GLUCOSAMINE_N-ACETYL-D-GLUCOSAMINE, rxn38750; obsolete duplicate of rxn28592
Sorbitol [inside] <=> Sorbitol [outside]
  TRANS-RXNBWI-115506.cd.maizeexp.SORBITOL_SORBITOL, rxn38751; BiGG SBT_Dt, SBTtex; also called D-sorbitol transport via diffusion; D-sorbitol transport via passive diffusion; TRANS-RXNBWI-115432.ce; obsolete duplicate of rxn09243, rxn09662
alpha-D-Xylose [inside] <=> alpha-D-Xylose [outside]
  TRANS-RXNBWI-115506.cd.maizeexp.XYLOSE_XYLOSE, rxn38752; obsolete duplicate of rxn28596
NH3 [inside] + H+ [inside] <=> NH3 [outside] + H+ [outside]
  TRANS-RXNBWI-115509.cn, rxn38753; dG'0 0.0 +/- 0.0 kcal/mol (Group contribution); also called TRANS-RXNBWI-115509.ce; ammonia transport; obsolete duplicate of rxn11158, rxn29254, rxn34394, rxn34516
Fe+3 [inside] <=> Fe+3 [outside]
  TRANS-RXNBWI-115528.cd, rxn38754; BiGG FE3tex; Rhea 34971, 34972, 34973, 34974; also called EX_fe3_e; FE3t4; TRANS-RXNBWI-115528.ce; iron (III) transport; obsolete duplicate of rxn05292, rxn08492, rxn32007, rxn32009
H+ [outside] + ITP [outside] <=> H+ [inside] + ITP [inside]
  TRANS-RXNBWI-115572.ce.maizeexp.ITP_ITP, rxn38755
H+ [outside] + XMP [outside] <=> H+ [inside] + XMP [inside]
  TRANS-RXNBWI-115572.ce.maizeexp.XANTHOSINE-5-PHOSPHATE_XANTHOSINE-5-PHOSPHATE, rxn38756
ADPribose [outside] <=> ADPribose [inside]
  TRANS-RXNBWI-115630.ce.maizeexp.ADENOSINE_DIPHOSPHATE_RIBOSE_ADENOSINE_DIPHOSPHATE_RIBOSE, rxn38757
CMP-KDO [outside] <=> CMP-KDO [inside]
  TRANS-RXNBWI-115630.ce.maizeexp.CMP-KDO_CMP-KDO, rxn38758
NUCLEOTIDE-SUGARS [inside] <=> NUCLEOTIDE-SUGARS [outside]
  TRANS-RXNBWI-115630.cg, rxn38759; also called TRANS-RXNBWI-115630.ce; obsolete duplicate of rxn29889
2-phospho-4--cytidine5-diphospho-2-C-methyl-D-erythritol [inside] <=> 2-phospho-4--cytidine5-diphospho-2-C-methyl-D-erythritol [outside]
  TRANS-RXNBWI-115630.cg.maizeexp.2-PHOSPHO-4-CYTIDINE-5-DIPHOSPHO-2-C-MET_2-PHOSPHO-4-CYTIDINE-5-DIPHOSPHO-2-C-MET, rxn38760; obsolete duplicate of rxn29890
4--cytidine5-diphospho-2-C-methyl-D-erythritol [inside] <=> 4--cytidine5-diphospho-2-C-methyl-D-erythritol [outside]
  TRANS-RXNBWI-115630.cg.maizeexp.4-CYTIDINE-5-DIPHOSPHO-2-C_4-CYTIDINE-5-DIPHOSPHO-2-C, rxn38761; obsolete duplicate of rxn29891
ADPribose [inside] <=> ADPribose [outside]
  TRANS-RXNBWI-115630.cg.maizeexp.ADENOSINE_DIPHOSPHATE_RIBOSE_ADENOSINE_DIPHOSPHATE_RIBOSE, rxn38762; obsolete duplicate of rxn38757
ADPglucose [inside] <=> ADPglucose [outside]
  TRANS-RXNBWI-115630.cg.maizeexp.ADP-D-GLUCOSE_ADP-D-GLUCOSE, rxn38763; obsolete duplicate of rxn29892
UDP-N-acetylmuramoyl-L-Ala-D-gamma-Glu-6-carboxy-L-Lys-(D-Ala)2 [inside] <=> UDP-N-acetylmuramoyl-L-Ala-D-gamma-Glu-6-carboxy-L-Lys-(D-Ala)2 [outside]
  TRANS-RXNBWI-115630.cg.maizeexp.C1_C1, rxn38764; obsolete duplicate of rxn29893
UDPMurAc(oyl-L-Ala-D-gamma-Glu-L-Lys-D-Ala-D-Ala) [inside] <=> UDPMurAc(oyl-L-Ala-D-gamma-Glu-L-Lys-D-Ala-D-Ala) [outside]
  TRANS-RXNBWI-115630.cg.maizeexp.C3_C3, rxn38765; obsolete duplicate of rxn29894
CMP-KDO [inside] <=> CMP-KDO [outside]
  TRANS-RXNBWI-115630.cg.maizeexp.CMP-KDO_CMP-KDO, rxn38766; obsolete duplicate of rxn38758
ADP ribose 1''-phosphate [inside] <=> ADP ribose 1''-phosphate [outside]
  TRANS-RXNBWI-115630.cg.maizeexp.CPD-10794_CPD-10794, rxn38767; obsolete duplicate of rxn29895
UDP-Mur2Ac(oyl-L-Ala-g-D-Glu-L-Lys-D-Ala) [inside] <=> UDP-Mur2Ac(oyl-L-Ala-g-D-Glu-L-Lys-D-Ala) [outside]
  TRANS-RXNBWI-115630.cg.maizeexp.CPD-12258_CPD-12258, rxn38768; obsolete duplicate of rxn29896
UDP-glucose [inside] <=> UDP-glucose [outside]
  TRANS-RXNBWI-115630.cg.maizeexp.CPD-12575_CPD-12575, rxn38769; BiGG UDPGtex; also called UDPglucose transport via diffusion; obsolete duplicate of rxn09353, rxn29897
UDP-4-oxo-6-deoxy-D-glucose [inside] <=> UDP-4-oxo-6-deoxy-D-glucose [outside]
  TRANS-RXNBWI-115630.cg.maizeexp.CPD-663_CPD-663, rxn38770; obsolete duplicate of rxn29898
ADP-ribose 1'',2''-phosphate [inside] <=> ADP-ribose 1'',2''-phosphate [outside]
  TRANS-RXNBWI-115630.cg.maizeexp.CPD-9007_CPD-9007, rxn38771; obsolete duplicate of rxn29899
dTDPglucose [inside] <=> dTDPglucose [outside]
  TRANS-RXNBWI-115630.cg.maizeexp.DTDP-D-GLUCOSE_DTDP-D-GLUCOSE, rxn38772; obsolete duplicate of rxn29900
dTDP-4-oxo-L-rhamnose [inside] <=> dTDP-4-oxo-L-rhamnose [outside]
  TRANS-RXNBWI-115630.cg.maizeexp.DTDP-DEOH-DEOXY-MANNOSE_DTDP-DEOH-DEOXY-MANNOSE, rxn38773; obsolete duplicate of rxn29901, rxn32353
dTDP-rhamnose [inside] <=> dTDP-rhamnose [outside]
  TRANS-RXNBWI-115630.cg.maizeexp.DTDP-RHAMNOSE_DTDP-RHAMNOSE, rxn38774; obsolete duplicate of rxn29902, rxn33509
GDP-4-dehydro-D-rhamnose [inside] <=> GDP-4-dehydro-D-rhamnose [outside]
  TRANS-RXNBWI-115630.cg.maizeexp.GDP-4-DEHYDRO-6-DEOXY-D-MANNOSE_GDP-4-DEHYDRO-6-DEOXY-D-MANNOSE, rxn38775; obsolete duplicate of rxn29903, rxn32085
GDP-glucose [inside] <=> GDP-glucose [outside]
  TRANS-RXNBWI-115630.cg.maizeexp.GDP-D-GLUCOSE_GDP-D-GLUCOSE, rxn38776; obsolete duplicate of rxn29904
GDP-L-galactose [inside] <=> GDP-L-galactose [outside]
  TRANS-RXNBWI-115630.cg.maizeexp.GDP-L-GALACTOSE_GDP-L-GALACTOSE, rxn38777; obsolete duplicate of rxn29905, rxn32379
UDP-2,3-bis(3-hydroxytetradecanoyl)glucosamine [inside] <=> UDP-2,3-bis(3-hydroxytetradecanoyl)glucosamine [outside]
  TRANS-RXNBWI-115630.cg.maizeexp.OH-MYRISTOYL_OH-MYRISTOYL, rxn38778; obsolete duplicate of rxn29907
UDP-xylose [inside] <=> UDP-xylose [outside]
  TRANS-RXNBWI-115630.cg.maizeexp.UDP-D-XYLOSE_UDP-D-XYLOSE, rxn38779; obsolete duplicate of rxn29909, rxn33790, rxn33791
UDPglucuronate [inside] <=> UDPglucuronate [outside]
  TRANS-RXNBWI-115630.cg.maizeexp.UDP-GLUCURONATE_UDP-GLUCURONATE, rxn38780; BiGG UDPGLCURtex; also called UDP-D-glucuronate transport via diffusion; obsolete duplicate of rxn09352, rxn29911, rxn32231, rxn32237
UDP-L-rhamnose [inside] <=> UDP-L-rhamnose [outside]
  TRANS-RXNBWI-115630.cg.maizeexp.UDP-L-RHAMNOSE_UDP-L-RHAMNOSE, rxn38781; obsolete duplicate of rxn29912
UDP-N-acetylglucosamine [inside] <=> UDP-N-acetylglucosamine [outside]
  TRANS-RXNBWI-115630.cg.maizeexp.UDP-N-ACETYL-D-GLUCOSAMINE_UDP-N-ACETYL-D-GLUCOSAMINE, rxn38782; BiGG UACGAMtex; also called UDP-N-acetyl-D-glucosamine transport via diffusion; obsolete duplicate of rxn09342, rxn29913
UDP-3-O-(beta-hydroxymyristoyl)-N-acetylglucosamine [inside] <=> UDP-3-O-(beta-hydroxymyristoyl)-N-acetylglucosamine [outside]
  TRANS-RXNBWI-115630.cg.maizeexp.UDP-OHMYR-ACETYLGLUCOSAMINE_UDP-OHMYR-ACETYLGLUCOSAMINE, rxn38783; obsolete duplicate of rxn29914
UDP-6-sulfoquinovose [inside] <=> UDP-6-sulfoquinovose [outside]
  TRANS-RXNBWI-115630.cg.maizeexp.UDP-SULFOQUINOVOSE_UDP-SULFOQUINOVOSE, rxn38784; obsolete duplicate of rxn29915
4-Methyl-5--2-hydroxyethyl-thiazole [outside] <=> 4-Methyl-5--2-hydroxyethyl-thiazole [inside]
  4-methyl-5-(2-hydroxyethyl)-thiazole transport (Plasma membrane), rxn38785; MetaCyc TRANS-RXN0-464; also called 4-methyl-5-(2-hydroxyethyl)-thiazole transport; TRANS-RXN0-464.cp; obsolete duplicate of rxn29192, rxn38787
4-Amino-2-methyl-5-diphosphomethylpyrimidine [inside] <=> 4-Amino-2-methyl-5-diphosphomethylpyrimidine [outside]
  2-methyl-4-amino-5-hydroxymethylpyrimidine transport (Plastidial membrane), rxn38786; also called 2-methyl-4-amino-5-hydroxymethylpyrimidine transport; obsolete duplicate of rxn38726
4-Methyl-5--2-hydroxyethyl-thiazole [outside] <=> 4-Methyl-5--2-hydroxyethyl-thiazole [inside]
  4-methyl-5-(2-hydroxyethyl)-thiazole transport (Plastidial membrane), rxn38787; MetaCyc TRANS-RXN0-464; also called 4-methyl-5-(2-hydroxyethyl)-thiazole transport; TRANS-RXN0-464.cp; obsolete duplicate of rxn29192, rxn38785
8-Amino-7-oxononanoate [outside] <=> 8-Amino-7-oxononanoate [inside]
  KAPA transport (Peroxisomal membrane), rxn38788; also called KAPA transport
8-Amino-7-oxononanoate [outside] <=> 8-Amino-7-oxononanoate [inside]
  KAPA transport (Mitochondrial membrane), rxn38789; also called KAPA transport; obsolete duplicate of rxn38788
7-8-Diaminononanoate [outside] <=> 7-8-Diaminononanoate [inside]
  DAPA transport (Mitochondrial membrane), rxn38790; also called DAPA transport
BIOT [outside] <=> BIOT [inside]
  biotin transport (Plasma membrane), rxn38791; MetaCyc TRANS-RXN0-240; Rhea 28458, 28459, 28460, 28461; also called TRANS-RXN0-240.cp; biotin transport; obsolete duplicate of rxn29122, rxn38792, rxn38793
BIOT [outside] <=> BIOT [inside]
  biotin transport (Plastidial membrane), rxn38792; MetaCyc TRANS-RXN0-240; Rhea 28458, 28459, 28460, 28461; also called TRANS-RXN0-240.cp; biotin transport; obsolete duplicate of rxn29122, rxn38791, rxn38793
BIOT [inside] <=> BIOT [outside]
  biotin transport (Mitochondrial membrane), rxn38793; MetaCyc TRANS-RXN0-240; Rhea 28458, 28459, 28460, 28461; also called TRANS-RXN0-240.cp; biotin transport; obsolete duplicate of rxn29122, rxn38791, rxn38792
Pterin [outside] <=> Pterin [inside]
  pterin transport (Plasma membrane), rxn38794; also called pterin transport
6-hydroxymethyl dihydropterin [outside] <=> 6-hydroxymethyl dihydropterin [inside]
  hydroxymethyldihydropterin transport (Mitochondrial membrane), rxn38795; also called hydroxymethyldihydropterin transport
Folate [outside] <=> Folate [inside]
  folate transport (Plastidial membrane), rxn38796; also called folate transport; obsolete duplicate of rxn29888, rxn38798
Tetrahydrofolate [inside] <=> Tetrahydrofolate [outside]
  folate monoglutamate transport (Vacuolar membrane), rxn38797; BiGG THFtm, U114; also called 5,6,7,8-Tetrahydrofolate transport, diffusion; Transport of tetrahydrofolate; folate monoglutamate transport; obsolete duplicate of rxn09711, rxn33478, rxn34096
Folate [inside] <=> Folate [outside]
  folate transport (Mitochondrial membrane), rxn38798; also called folate transport; obsolete duplicate of rxn29888, rxn38796
All-Folates [inside] <=> All-Folates [outside]
  folate polyglutamates transport (Vacuolar membrane), rxn38799; also called folate polyglutamates transport
PAN [outside] <=> PAN [inside]
  pantothenate transporter (Plasma membrane), rxn38800; BiGG PNTOtex; Rhea 34975, 34976, 34977, 34978; also called Pantothenate transport via diffusion; pantothenate transporter; pantothentate transport; obsolete duplicate of rxn09166, rxn34523
ACYL-COA [outside] <=> ACYL-COA [inside]
  acyl-coenzyme A ester transporter (Peroxisomal), rxn38801; also called acyl-coenzyme A ester transporter
CoA [inside] + Dephospho-CoA [inside] <=> CoA [outside] + Dephospho-CoA [outside]
  coenzyme A/dephospho-coenzyme A transport (Peroxisomal), rxn38802; also called TRANS-RXNBWI-36.cd; coenzyme A/dephospho-coenzyme A transport
CoA [inside] + Dephospho-CoA [inside] <=> CoA [outside] + Dephospho-CoA [outside]
  TRANS-RXNBWI-36.cd, rxn38803; also called coenzyme A/dephospho-coenzyme A transport; obsolete duplicate of rxn38802
FMN [inside] <=> FMN [outside]
  FMN transport (Peroxisomal), rxn38804; MetaCyc TRANS-RXN0-595; also called FMN transport; obsolete duplicate of rxn31949, rxn31953
TPP [inside] <=> TPP [outside]
  thiamine diphosphate transport (Peroxisomal membrane), rxn38805; BiGG THMPPt2m, TPC1; also called thiamin diphosphate transport; thiamine diphosphate transport; thiamine pyrophosphate carrier 1; obsolete duplicate of rxn13096, rxn32561, rxn32566, rxn38725
tRNA uridine [outside] <=> tRNA uridine [inside]
  TRANS-RXNAVI-26378.ce.brachyexp.CPD-8538_CPD-8538, rxn39011
Arachidic acid [outside] <=> Arachidic acid [inside]
  TRANS-RXNAVI-26408.ce.brachyexp.ARACHIDIC_ACID_ARACHIDIC_ACID, rxn39012
Arachidonate [outside] <=> Arachidonate [inside]
  TRANS-RXNAVI-26408.ce.brachyexp.ARACHIDONIC_ACID_ARACHIDONIC_ACID, rxn39013; obsolete duplicate of rxn33309, rxn33310
Linoleate [outside] <=> Linoleate [inside]
  TRANS-RXNAVI-26408.ce.brachyexp.LINOLEIC_ACID_LINOLEIC_ACID, rxn39014; Rhea 45264, 45265, 45266, 45267; obsolete duplicate of rxn33504, rxn33505, rxn33506
Linolenate [outside] <=> Linolenate [inside]
  TRANS-RXNAVI-26408.ce.brachyexp.LINOLENIC_ACID_LINOLENIC_ACID, rxn39015
hemeO [outside] <=> hemeO [inside]
  TRANS-RXNAVI-26584.ce.brachyexp.HEME_O_HEME_O, rxn39016
H2O [inside] + ATP [inside] + N-Ribosylnicotinamide [outside] => ADP [inside] + Phosphate [inside] + H+ [inside] + N-Ribosylnicotinamide [inside]
  TRANS-RXNAVI-26732.ce.brachyexp.NICOTINAMIDE_RIBOSE_NICOTINAMIDE_RIBOSE, rxn39017; dG'0 -6.3 +/- 0.1 kcal/mol (eQuilibrator)
H+ [outside] + hemeO [outside] <=> H+ [inside] + hemeO [inside]
  TRANS-RXNAVI-27033.ce.brachyexp.HEME_O_HEME_O, rxn39018
H+ [outside] + N-Ribosylnicotinamide [outside] <=> H+ [inside] + N-Ribosylnicotinamide [inside]
  TRANS-RXNAVI-27173.ce.brachyexp.NICOTINAMIDE_RIBOSE_NICOTINAMIDE_RIBOSE, rxn39019
H+ [outside] + tRNA uridine [outside] <=> H+ [inside] + tRNA uridine [inside]
  TRANS-RXNAVI-27988.ce.brachyexp.CPD-8538_CPD-8538, rxn39020
Carnitine [inside] + O-Acyl-L-Carnitines [outside] <=> Carnitine [outside] + O-Acyl-L-Carnitines [inside]
  Transport of L-carnitine and O-acyl-L-carnitine, rxn39042; MetaCyc TRANS-RXN-177; obsolete duplicate of rxn27347, rxn27348
L-Aspartate [outside] + H+ [outside] <=> L-Aspartate [inside] + H+ [inside]
  L-aspartate transport in via proton symport (periplasm), rxn39046; dG'0 0.0 +/- 1.0 kcal/mol (Group contribution); BiGG AGC1_2, AGP3_2, ASPt2, ASPt2m, ASPt2n, ASPt2pp; also called Amino acid transporter (asp-L); Aspartate-H+ symport; General amino acid permease AGP3; L-aspartate reversible transport via proton symport; obsolete duplicate of rxn05217, rxn09781, rxn09825, rxn13233, rxn34358, rxn34456